Mmp17: innate immunity interactions
Curated in InnateDB. Organism: Mus musculus.

- Adam17 cleaves TNF (protein cleavage; Mmp17 as enzyme, TNF as enzyme; TNF DNA). protease assay, PMID 10799478
- Mmp17 cleaves TNF (protein cleavage; Mmp17 as enzyme, TNF as enzyme; TNF DNA). protease assay, PMID 10799478